microRNA: hsa-miR-148b-5p
Species: Homo sapiens
Database: DIANA-TarBase

Experimentally supported targets (21):
ADAM9, CRYBG1, DUSP5, EI24, EP300, ETS1, HLA-DPA1, JKAMP, LRP12, LY75, LY9, MMD, MTFR2, NOP9, NRAS, RAE1, RALGAPB, STAG2, TARDBP, VPS37A, ZNF148
